Trans-D2-decenoyl-ACPs (cpd28273) in ModelSEED biochemistry

formula C21H38N2O8PRS, charge -2; SMILES *[NH2+][C@@H](COP(=O)([O-])OCC(C)(C)[C@@H](O)C(=O)NCCC(=O)NCCSC(=O)/C=C/CCCCCCC)C(*)=O

Synonyms: O-(S-2E-decenoylpantetheine-4'-phosphoryl)-L-serine residue; O-(S-2E-decenoylpantetheine-4'-phosphoryl)-L-serine(1-) residue; O-(S-trans-dec-2-enoylpantetheine-4'-phosphoryl)-L-serine(1-) residue; a (2E)-dec-2-enoyl-[acp]; a trans-delta2-decenoyl-[acp]

MetaCyc Trans-D2-decenoyl-ACPs; ChEBI 78467; BiGG tdec2eACP

Formed in:
- (R)-3-Hydroxydecanoyl-[acyl-carrier protein] <=> H2O + Trans-D2-decenoyl-ACPs (rxn19686, EC 4.2.1.60)
- NADP + Decanoyl-ACP <=> NADPH + H+ + Trans-D2-decenoyl-ACPs (rxn25643, EC 1.3.1.39)
- NAD + Decanoyl-ACP <=> NADH + H+ + Trans-D2-decenoyl-ACPs (rxn25747, EC 1.3.1.9)
- O2 + Decanoyl-ACP <=> H2O2 + Trans-D2-decenoyl-ACPs (rxn47543)
Consumed in:
- Trans-D2-decenoyl-ACPs <=> Cis-delta-3-decenoyl-ACPs (rxn18982, EC 5.3.3.14)